L-leucine biosynthesis in Saccharomyces cerevisiae (strain ATCC 204508 / S288c) (Baker's yeast)

Class: Amino-acid biosynthesis

Sub-pathway: L-leucine from 3-methyl-2-oxobutanoate
Step 1 of 4: 2-isopropylmalate synthase, gene LEU4 (YNL104C), UniProt P06208, EC 2.3.3.13
  3-methyl-2-oxobutanoate + acetyl-CoA + H2O => (2S)-2-isopropylmalate + CoA + H(+) [RHEA:21524] PMID:3275644
  Cofactors: a divalent metal cation
  Location: [Isoform Cytoplasmic]: Cytoplasm. [Isoform Mitochondrial]: Mitochondrion
  Function: Catalyzes the condensation of the acetyl group of acetyl-CoA with 3-methyl-2-oxobutanoate (2-oxoisovalerate) to form 3-carboxy-3-hydroxy-4-methylpentanoate (2-isopropylmalate).
  Evidence for the pathway: curator inference (PMID:3275644)
Step 1 of 4: 2-isopropylmalate synthase 2, mitochondrial, gene LEU9 (YOR108W), UniProt Q12166, EC 2.3.3.13
  3-methyl-2-oxobutanoate + acetyl-CoA + H2O = (2S)-2-isopropylmalate + CoA + H(+) [RHEA:21524]
  Cofactors: a divalent metal cation
  Location: Mitochondrion
  Function: Catalyzes the condensation of the acetyl group of acetyl-CoA with 3-methyl-2-oxobutanoate (2-oxoisovalerate) to form 3-carboxy-3-hydroxy-4-methylpentanoate (2-isopropylmalate). Redundant to LEU4, responsible for about 20% of alpha-IPMS activity. Involved in leucine synthesis.
Step 2 of 4: 3-isopropylmalate dehydratase, gene LEU1 (YGL009C), UniProt P07264, EC 4.2.1.33
  (2R,3S)-3-isopropylmalate = (2S)-2-isopropylmalate [RHEA:32287]
  Cofactors: [4Fe-4S] cluster
  Function: Catalyzes the isomerization between 2-isopropylmalate and 3-isopropylmalate, via the formation of 2-isopropylmaleate.
Step 3 of 4: 3-isopropylmalate dehydrogenase, gene LEU2 (YCL018W), UniProt P04173, EC 1.1.1.85
  (2R,3S)-3-isopropylmalate + NAD(+) = 4-methyl-2-oxopentanoate + CO2 + NADH [RHEA:32271]
  Cofactors: Mg(2+), Mn(2+)
  Location: Cytoplasm
Step 4 of 4: Branched-chain-amino-acid aminotransferase, mitochondrial, gene BAT1 (YHR208W), UniProt P38891, EC 2.6.1.42
  4-methyl-2-oxopentanoate + L-glutamate => L-leucine + 2-oxoglutarate [RHEA:18321] PMID:8798704
  (S)-3-methyl-2-oxopentanoate + L-glutamate => L-isoleucine + 2-oxoglutarate [RHEA:24801] PMID:8798704
  3-methyl-2-oxobutanoate + L-glutamate => L-valine + 2-oxoglutarate [RHEA:24813] PMID:8798704
  4-methylsulfanyl-2-oxobutanoate + an L-alpha-amino acid => a 2-oxocarboxylate + L-methionine [RHEA:31763] PMID:18625006
  Cofactors: pyridoxal 5'-phosphate
  Location: Mitochondrion matrix
  Evidence for the pathway: curator inference (PMID:21267457, PMID:8702755, PMID:8798704)
Step 4 of 4: Branched-chain-amino-acid aminotransferase, cytosolic, gene BAT2 (YJR148W), UniProt P47176, EC 2.6.1.42
  L-leucine + 2-oxoglutarate => 4-methyl-2-oxopentanoate + L-glutamate [RHEA:18321] PMID:8798704
  L-isoleucine + 2-oxoglutarate => (S)-3-methyl-2-oxopentanoate + L-glutamate [RHEA:24801] PMID:8798704
  L-valine + 2-oxoglutarate => 3-methyl-2-oxobutanoate + L-glutamate [RHEA:24813] PMID:8798704
  4-methylsulfanyl-2-oxobutanoate + an L-alpha-amino acid => a 2-oxocarboxylate + L-methionine [RHEA:31763] PMID:18625006
  Cofactors: pyridoxal 5'-phosphate
  Location: Cytoplasm
  Function: Cytoplasmic isozyme of branched-chain-amino-acid aminotransferase, which catalyzes the first reaction in the catabolism of the essential branched chain amino acids (BCAAs) leucine, isoleucine, and valine (PubMed:21267457, PubMed:8702755, PubMed:8798704). Catalyzes the formation of methionine from 2-keto-4-methylthiobutyrate (KMTB) in the methionine salvage pathway primarily using BCAAs (leucine, isoleucine, and valine) as well as lysine and proline as the amino donors (PubMed:18625006). Involved in cell cycle regulation (Probable).
  Evidence for the pathway: curator inference (PMID:21267457, PMID:8702755, PMID:8798704)
